Molecular and genetic events in mammalian sex determination and differentiation
New Technologies for the Identification of Novel Genetic Markers of Disorders of Sex Development (DSD). A. Bashamboo, et al. Sex Dev. 2010 Sep;4(4-5):213-224. PMC2948663, Fig. 1

The molecular and genetic events in mammalian sex determination and differentiation. The bipotential genital ridge is established by several genes including NR5A1 [; ]. In the XY gonad the activation of SRY expression, possibly initiated by GATA4/FOG2/NR5A1/WT1, leads to the upregulation of SOX9 expression via a synergy with NR5A1 [, ]. In the XX gonad, the supporting cell precursors accumulate β-catenin in response to RSPO1/WNT4 signalling and repress SOX9 activity []. Once SOX9 levels reach a critical threshold, several positive regulatory loops are initiated, including autoregulation of its own expression and formation of feed-forward loops via FGF9 or PGD2 signalling []. At later stages, FOXL2 may repress Sox9 expression []. In the testis, SOX9 promotes the testis pathway, including Amh activation, and it also probably represses the ovarian genes Wnt4 and Foxl2 [; ; ]. DMRT1 controls sex determination in some species of fish and may be the master sex-determining switch in birds, but its role in mammalian sexual development is unclear [; ]. Much of this data has been generated from studies in mice.

Candidate Homo sapiens genes, from OCR of the figure and alias matching: PBX1, EMX2, LHX9, CBX2, NR5A1, WT1, DMRT1, GATA4, SRY, DHH, FGF9, PTGDS, WNT4, SOX9, RSPO1, FOXL2, AMH
